MMFT-4 (cpd47962) in ModelSEED biochemistry

formula C38H57NO23, charge 0, mass 895.861; SMILES CO[C@H]1[C@H](O[C@H]2[C@H](O)[C@@H](O)[C@H](Oc3ccc(CC4NC(=O)C(=O)C4(C)C)cc3)O[C@@H]2CO)O[C@H](CO)[C@@H](O[C@@H]2O[C@H](CO)[C@@H](O[C@@H]3O[C@H](CO)[C@@H](O)[C@H](O)[C@H]3O)[C@H](O)[C@H]2O)[C@@H]1O; InChIKey VNYMDKNQRJSDBJ-TZZOWHLHSA-N

Synonyms: [(beta-D-glucosyl)-(1->4)]2-(2-O-methyl-beta-D-glucosyl)-(1->4)-(beta-D-glucosyl)-O-mycofactocinone

MetaCyc CPD-22894

Formed in:
- UDP-glucose + MMFT-3 <=> UDP + H+ + MMFT-4 (rxn59951)
Consumed in:
- UDP-glucose + MMFT-4 <=> UDP + H+ + MMFT-5 (rxn60724)